gdnfa (ZFIN:ZDB-GENE-010226-1)
Organism: Danio rerio
Type: Gene Ontology causal activity model

Annotated activities:
- gdnfa has MAP kinase kinase kinase activity [direct assay: PMID 28467503]
- gdnfa acts causally upstream of or within enteric nervous system development [mutant phenotype: PMID 11237470]
- gdnfa acts causally upstream of or within protein-containing complex assembly [physical interaction: PMID 29889908]
- gdnfa has protein binding; input gfra1a [physical interaction: PMID 28467503]